# SAMD8
Organism: Homo sapiens

Complexes listed under this subunit:
- SAMD8 x6 [PDB; PDB:8w9w, PDB:8ijr, PDB:8w9y, PDB:8ijq]